Organism: Burkholderia multivorans (strain ATCC 17616 / 249)

Sub-pathway: glycine from L-threonine
Step 1 of 2: L-threonine 3-dehydrogenase, gene tdh (Bmul_5320), UniProt A9AR24, EC 1.1.1.103
  L-threonine + NAD(+) = (2S)-2-amino-3-oxobutanoate + NADH + H(+) [RHEA:13161]
  Cofactors: Zn(2+)
  Location: Cytoplasm
  Evidence for the pathway: by sequence model

Pathway: L-threonine degradation via oxydo-reductase pathway (amino-acid degradation) in Burkholderia multivorans (strain ATCC 17616 / 249).
